A KEGG ortholog group

[Reactions catalysed]
NAD+ + H2O <=> Nicotinamide + ADP-ribose (R00102)

[Pathways]
Nicotinate and nicotinamide metabolism (map00760)

This ortholog is NAD(P)(+) glycohydrolase toxin Tse6.
KEGG ortholog K28299
Symbol: tse6
EC: 3.2.2.5
